Category: SNAG transcriptional repressors
Organism: Homo sapiens
Source: HGNC, mainclass

Members (10):
GFI1, GFI1B, INSM1, INSM2, OVOL1, SCRT1, SCRT2, SNAI1, SNAI2, SNAI3